One subsystem of Published model iRS1563, a genome-scale metabolic model of Zea mays: 20 reactions and 25 genes.
The model file names no subsystems; reactions are grouped by the subsystem or pathway that their identifiers have in BiGG, VMH, KEGG or MetaCyc, so a group may be only a fragment of its pathway.

1. ent-Copalyl-diphosphate lyase
   Geranylgeranyl diphosphate -> ent-Copalyl diphosphate  (cytoplasm)
   Genes: LOC100286050 [GRMZM2G089365] or LOC100273196 [GRMZM2G046284] or (LOC542261 [GRMZM2G057823] and LOC542261 [GRMZM2G057823] and LOC100273196 [GRMZM2G046284] and LOC100272913 [GRMZM2G066024]) or LOC100272913 [GRMZM2G066024]

2. ent-Copalyl-diphosphate diphosphate-lyase
   ent-Copalyl diphosphate -> Diphosphate + ent-Kaurene  (cytoplasm)
   Genes: LOC541949 [GRMZM2G135470] and LOC541949 [GRMZM2G135470]

3. ent-kaur-16-ene,NADPH:oxygen oxidoreductase (hydroxylating)
   NADPH + Oxygen + H+ + ent-Kaurene -> H2O + NADP+ + Kaur-16-en-18-ol  (cytoplasm)
   Genes: LOC103640907 [GRMZM2G082271]

4. ent-Kaur-16-ene,NADPH:oxygen oxidoreductase (hydroxylating)
   NADPH + Oxygen + H+ + Kaur-16-en-18-ol -> 2 H2O + NADP+ + Kaur-16-en-18-al  (cytoplasm)
   Genes: (LOC100285945 [GRMZM2G132903] and LOC100285945 [GRMZM2G132903]) or LOC100284299 [GRMZM2G094655]

5. ent-Kaur-16-ene,NADPH:oxygen oxidoreductase (hydroxylating)
   NADPH + Oxygen + Kaur-16-en-18-al -> H2O + NADP+ + Kaur-16-en-18-oic acid  (cytoplasm)
   Genes: LOC100274341 [GRMZM2G143357]

6. ent-Kaur-16-en-19-oate,NADPH:oxygen oxidoreductase (hydroxylating)
   NADPH + Oxygen + H+ + Kaur-16-en-18-oic acid -> H2O + NADP+ + ent-7alpha-Hydroxykaur-16-en-19-oic acid  (cytoplasm)
   Genes: LOC100193695 [GRMZM2G004382]

7. ent-Kaur-16-en-19-oate,NADPH:oxygen oxidoreductase (hydroxylating)
   NADPH + Oxygen + H+ + ent-7alpha-Hydroxykaur-16-en-19-oic acid -> 2 H2O + NADP+ + Gibberellin A12 aldehyde  (cytoplasm)
   Genes: LOC100272767 [GRMZM2G020002]

8. ent-Kaur-16-en-19-oate,NADPH:oxygen oxidoreductase (hydroxylating)
   NADPH + Oxygen + Gibberellin A12 aldehyde -> H2O + NADP+ + Gibberellin A12  (cytoplasm)
   Genes: lox10 [GRMZM2G015419]

9. (gibberellin-44),2-oxoglutarate:oxygen oxidoreductase
   Oxygen + 2-Oxoglutarate + Gibberellin A12 -> CO2 + Succinate + Gibberellin A15 open lactone  (cytoplasm)
   Genes: LOC100280079 [GRMZM2G095806]

10. (gibberellin-44),2-oxoglutarate:oxygen oxidoreductase
   Oxygen + 2-Oxoglutarate + Gibberellin A15 open lactone -> H2O + CO2 + Succinate + Gibberellin A24  (cytoplasm)
   Genes: LOC100284785 [GRMZM2G347743]

11. (gibberellin-44),2-oxoglutarate:oxygen oxidoreductase
   Gibberellin A24 -> CO2 + Gibberellin A9  (cytoplasm)
   Genes: LOC100283288 [GRMZM2G051129]

12. (gibberellin-20),2-oxoglutarate:oxygen oxidoreductase (3beta-hydroxylating)
   70 Oxygen + 89 2-Oxoglutarate + 70 Gibberellin A9 -> 70 CO2 + 70 Succinate + 75 Gibberellin A4  (cytoplasm)
   Genes: LOC732811 [GRMZM2G064302] or LOC542316 [GRMZM2G048371]

13. (gibberellin-1),2-oxoglutarate:oxygen oxidoreductase (2beta-hydroxylating)
   65 Oxygen + 84 2-Oxoglutarate + 65 Gibberellin A4 -> 65 CO2 + 65 Succinate + 70 Gibberellin A34  (cytoplasm)
   Genes: GRMZM2G062056

14. (gibberellin-1),2-oxoglutarate:oxygen oxidoreductase (2beta-hydroxylating)
   70 Oxygen + 89 2-Oxoglutarate + 70 Gibberellin A9 -> 70 CO2 + 70 Succinate + 75 Gibberellin A51  (cytoplasm)
   Genes: LOC542093 [GRMZM2G111225] or LOC542093 [GRMZM2G111225] or LOC542573 [GRMZM2G178517]

15. ent-Kaur-16-en-19-oate,NADPH:oxygen oxidoreductase (hydroxylating)
   NADPH + Oxygen + H+ + ent-7alpha-Hydroxykaur-16-en-19-oic acid -> H2O + NADP+ + 6beta,7beta-Dihydroxykaurenoic acid  (cytoplasm)
   Genes: LOC100382637 [GRMZM2G155580]

16. (Gibberellin-1),2-oxoglutarate:oxygen oxidoreductase (2beta-hydroxylating)
   Oxygen + 2-Oxoglutarate + Gibberellin A1 -> CO2 + Succinate + 2beta-Hydroxygibberellin 1  (cytoplasm)
   Genes: ACF83838

17. (gibberellin-44),2-oxoglutarate:oxygen oxidoreductase
   Oxygen + 2-Oxoglutarate + Gibberellin A53 -> CO2 + Succinate + Gibberellin A44 diacid  (cytoplasm)
   Genes: LOC541949 [GRMZM2G135470] and LOC541949 [GRMZM2G135470]

18. (Gibberellin-44),2-oxoglutarate:oxygen oxidoreductase
   Oxygen + 2-Oxoglutarate + Gibberellin A44 diacid -> H2O + CO2 + Succinate + Gibberellin A19  (cytoplasm)
   Genes: LOC100272867 [GRMZM2G165535]

19. (gibberellin-44),2-oxoglutarate:oxygen oxidoreductase
   Gibberellin A19 -> CO2 + Gibberellin A20  (cytoplasm)
   Genes: LOC100272600 [GRMZM2G121066] and LOC100272600 [GRMZM2G121066]

20. (gibberellin-1),2-oxoglutarate:oxygen oxidoreductase (2beta-hydroxylating)
   65 Oxygen + 84 2-Oxoglutarate + 65 Gibberellin A20 -> 65 CO2 + 65 Succinate + 70 Gibberellin A29  (cytoplasm)
   Genes: LOC100501272 [GRMZM2G365160]

Subsystem: Diterpenoid biosynthesis